A human gene variant entry

## Variations
* mutations; OmimVar: 605593

## Networks
* Spliceosome (nt06547)

## Diseases
* Acrofacial dysostosis (H01376)

The variant described above: SF3B4 mutation
KEGG variant 10262v1, Homo sapiens
Type: Loss of function
Gene: SF3B4  splicing factor 3b subunit 4

## References
* Bernier FP et al. Haploinsufficiency of SF3B4, a component of the pre-mRNA spliceosomal complex, causes Nager syndrome. Am J Hum Genet 90:925-33 (2012) doi:10.1016/j.ajhg.2012.04.004
